# cell death protein 9
KEGG ortholog K20094
Symbol: CED-9

## Pathways
- Apoptosis - multiple species (map04215)

## Functional classification
- KEGG Orthology (KO) > Brite Hierarchies > Protein families: signaling and cellular processes > Transporters
- Transporters > Other transporters > Pores ion channels

## Genes in model organisms
- Caenorhabditis elegans (nematode): ced-9

## Cross-references
- TC: 1.A.21.2.1

## References
- Spector MS et al. Interaction between the C. elegans cell-death regulators CED-9 and CED-4. Nature 385:653-6 (1997) PMID:9024666
